Bimatoprost Predicted Metabolism Pathway new (PW175982)

Organism: Homo sapiens
Category: Metabolic

Proteins
Cytochrome P450 3A4 (CYP3A4, P08684)

Compounds and other labels in the diagram
Bimatoprost; Liver

Description
Metabolites of Bimatoprost are predicted with biotransformer.

References
PMID 35536252